Organism: Brassica napus (Rape)

Sub-pathway: chorismate from D-erythrose 4-phosphate and phosphoenolpyruvate
Step 6 of 7: 3-phosphoshikimate 1-carboxyvinyltransferase, chloroplastic, UniProt P17688, EC 2.5.1.19
  3-phosphoshikimate + phosphoenolpyruvate => 5-O-(1-carboxyvinyl)-3-phosphoshikimate + phosphate [RHEA:21256]
  Location: Plastid, chloroplast
  Function: Catalyzes the transfer of the enolpyruvyl moiety of phosphoenolpyruvate (PEP) to the 5-hydroxyl of shikimate-3-phosphate (S3P) to produce enolpyruvyl shikimate-3-phosphate and inorganic phosphate.
  Evidence for the pathway: by similarity

Pathway: chorismate biosynthesis (metabolic intermediate biosynthesis) in Brassica napus (Rape).
